LP1, non-specific lipid-transfer protein 1 (Arabidopsis thaliana)

Lipid-related gene in the LIPID MAPS Proteome Database (LMP010663). Gene ID 818436. UniProt Q42589.

Synonyms: ARABIDOPSIS THALIANA LIPID TRANSFER PROTEIN 1; ATLTP1; lipid transfer protein 1; LIPID TRANSFER PROTEIN 1; LP1; LTP1; T6A23.26; T6A23_26
Alternate names: non-specific lipid-transfer protein 1
Summary: Non-specific lipid transfer protein. Binds calmodulin in a Ca2+-independent manner. Localized to the cell wall. Specifically expressed in L1 epidermal layer. Predicted to be a member of PR-14 pathogenesis-related protein family with the following members: At2g38540/LTP1, At2g38530/LTP2, At5g59320/LTP3, At5g59310/LTP4, At3g51600/LTP5, At3g08770/LTP6, At2g15050/LTP7, At2g18370/LTP8, At2g15325/LTP9, At5g01870/LTP10, At4g33355/LTP11, At3g51590/LTP12, At5g44265/LTP13, At5g62065/LTP14, At4g08530/LTP15.
Function: Plant non-specific lipid-transfer proteins transfer phospholipids as well as galactolipids across membranes. May play a role in wax or cutin deposition in the cell walls of expanding epidermal cells and certain secretory tissues.
Similarity: Belongs to the plant LTP family. {ECO:0000305}.
Subcellular Location: Secreted, cell wall {ECO:0000269 PubMed:8220451}.
Tissue Specificity: Expressed primarily in epidermal cells.
GO function: calmodulin binding (IDA); lipid binding (IEA)
GO process: cell wall organization (IEA); lipid transport (TAS)
GO component: apoplast (IDA); chloroplast thylakoid (IDA); plant-type cell wall (IDA); plasma membrane (IDA)
Domains: Bifunctional inhibitor/plant lipid transfer protein/seed storage helical domain; Plant lipid transfer protein/Par allergen